Increased, packaged serotonin
Key event 1399, AOP-Wiki

Level of organisation: Cellular
Upstream events: Increased, intracellular serotonin
Downstream events: Increased, synaptic release

Part of:
- Serotonin transporter activation to seizure (AOP 223, as key event)
- Serotonin transporter activation to depression (AOP 224, as key event)
- Serotonin transporter activation to agitation (AOP 225, as key event)